# BgrT1 - Bifidobacteriaceae

Organism: Bifidobacteriaceae
Source: RegPrecise 3
Regulator type: Transcription factor
Genomes: Bifidobacterium adolescentis ATCC 15703 (2 genes); Bifidobacterium longum subsp. infantis ATCC 15697 (2 genes); Bifidobacterium dentium Bd1 (2 genes); Bifidobacterium breve DSM 20213 (2 genes); Bifidobacterium angulatum DSM 20098 (2 genes)
Most common sites: ACCAACCGATTGGTAGGT, ACCTACCAATCGGTTGGT, ACTAACCGGTCGGTAGGT, ACCTACCGACCGGTTAGT, ACCAACCGGCTGGTAGGT, ACCTACCAGCCGGTTGGT

Regulated gene orthologs, most conserved first:
- bgrT1 (Predicted beta-glucoside specific transcriptional regulator, TetR family): 5 of 5 genomes (BAD_1195, Blon_0624, BDP_1658, BIFBRE_00467, BIFANG_00895)
- bglX1 (Beta-glucosidase (EC 3.2.1.21)): 5 of 5 genomes (BAD_1194, Blon_0625, BDP_1657, BIFBRE_00468, BIFANG_00896)

Biological process: Beta-glucosides utilization
Regulator family: TetR
